Peptidoglycan biosynthesis in Geobacter sp. (strain M18)

Class: Cell wall biogenesis

Member: Probable peptidoglycan glycosyltransferase FtsW, gene ftsW (GM18_3888), UniProt E8WSG3, EC 2.4.99.28
  [GlcNAc-(1->4)-Mur2Ac(oyl-L-Ala-gamma-D-Glu-L-Lys-D-Ala-D-Ala)](n)-di-trans,octa-cis-undecaprenyl diphosphate + beta-D-GlcNAc-(1->4)-Mur2Ac(oyl-L-Ala-gamma-D-Glu-L-Lys-D-Ala-D-Ala)-di-trans,octa-cis-undecaprenyl diphosphate = [GlcNAc-(1->4)-Mur2Ac(oyl-L-Ala-gamma-D-Glu-L-Lys-D-Ala-D-Ala)](n+1)-di-trans,octa-cis-undecaprenyl diphosphate + di-trans,octa-cis-undecaprenyl diphosphate + H(+) [RHEA:23708]
  Location: Cell inner membrane; Multi-pass membrane protein
  Evidence for the pathway: by sequence model
